Gene cluster studied by experiment.
Organism: Escherichia coli
Genome: CP014225.1, 2260803-2272654
Loci: ompL- yihO- yihP- yihQ- yihR- yihS- yihT- yihU- yihV- yihW+
Evidence: electrophoretic mobility shift assay, qPCR
PMID: 29453395

Genes in order:

AW869_11135 (ompL), 1-693 (-): transporter, TC 1.B.35.2.2
AW869_11140, 761-2164 (-): transporter, TC 2.A.2.3.9
AW869_11145, 2207-3592 (-): transporter, TC 2.A.2.3.9
AW869_11150, 3638-5674 (-): CAZyme, GH31_13
AW869_11155, 5873-6775 (-): aldose epimerase
AW869_11160, 6913-8154 (-): sugar isomerase
AW869_11165, 8171-9049 (-): aldolase
AW869_11170, 9073-9969 (-): gamma-hydroxybutyrate dehydrogenase
AW869_11175, 10137-11033 (+): signal transduction protein, PfkB
AW869_11180, 11067-11852 (+): transcription factor, HTH_DeoR,DBD-SUPERFAMILY + 0043758

Name of this entry: human milk oligosaccharide degradation locus of Escherichia coli (PUL0291).